Kinase or kinase group: Yes (YES proto-oncogene 1, Src family tyrosine kinase)
Organism: Homo sapiens
Source: Phospho.ELM

Substrates and sites (2):
- YES1 (YES proto-oncogene 1, Src family tyrosine kinase): Y426 GLARLIEDNEYTARQGAKFPI; PMID 9794236
- CBL (Cbl proto-oncogene): Y700 EQCEGEEDTEYMTPSSRPLRP; Y731 DCDQQIDSCTYEAMYNIQSQA; Y774 PEESENEDDGYDVPKPPVPAV; PMID 9525940
